Possible Homo sapiens genes, matched automatically to the figure's text: 140821, LDHA, POR

Caption: Proposed metabolic models for syntrophic growth of D. alaskensis G20 at the low growth rate of 0.027 h−1 with either M. maripaludis (A) or M. hungatei (B). Colors indicate transcriptional changes in individual genes during coculture growth relative to a sulfate-limited monoculture (the main electron transfer pathway in respective Desulfovibrio species is highlighted with red arrows); D. alaskensis G20 mutants with no growth in coculture on lactate are marked with the symbol “†” (the coculture mutant phenotypes with M. maripaludis were determined in an earlier study []). Abbreviations used: LctP, lactate permease; Ldh, lactate dehydrogenase; R-(SH)2 and R-SS, reduced and oxidized form of unknown thiol/disulfide redox pair (probably DsrC) interacting as electron carrier with Ldh; Por, pyruvate:ferredoxin oxidoreductase; Fdred and Fdox, reduced and oxidized form of ferredoxin; Qmo, quinone-interacting membrane-bound oxidoreductase; MQ, menaquinone; Qrc, quinone reduction complex; Pta, phosphate acetyltransferase; Ack, acetate kinease; Aor, aldehyde:ferredoxin oxidoreductase; Adh, alcohol dehydrogenase; Hdr-Flox, putative electron-bifurcating complex coupling NADH oxidation with reduction of thiol/disulfide redox pair (probably DsrC) and ferredoxin and vice versa (electron confurcation); Hmc, high-molecular-weight cytochrome c complex; Hyn, [NiFe] hydrogenase; Fdh, formate dehydrogenase; Hyd, [Fe] hydrogenase; TpIc3, type I cytochrome c3; Ssc, split-soret cytochrome c; CoA, coenzyme A.
Paper: Flexibility of Syntrophic Enzyme Systems in Desulfovibrio Species Ensures Their Adaptation Capability to Environmental Changes. Birte Meyer, et al. J Bacteriol. 2013 Nov;195(21):4900-4914. PMC3807489, F8
Pathway figure: Proposed metabolic models for syntrophic growth of D
